AMP biosynthesis via de novo pathway in Clostridium botulinum (strain Eklund 17B / Type B)

Class: Purine metabolism

Sub-pathway: AMP from IMP
Step 1 of 2: Adenylosuccinate synthetase, gene purA (CLL_A3576), UniProt B2TRE4, EC 6.3.4.4
  IMP + L-aspartate + GTP = N(6)-(1,2-dicarboxyethyl)-AMP + GDP + phosphate + 2 H(+) [RHEA:15753]
  Cofactors: Mg(2+)
  Location: Cytoplasm
  Function: Plays an important role in the de novo pathway of purine nucleotide biosynthesis. Catalyzes the first committed step in the biosynthesis of AMP from IMP.
  Evidence for the pathway: by sequence model
